Pathway figure: The HA/CD44 signaling pathway leading to the malignant phenotype of cancer cells
Paper: The role of NANOG transcriptional factor in the development of malignant phenotype of cancer cells. Natalia Gawlik-Rzemieniewska, et al. Cancer Biol Ther. 2016 Jan;17(1):1-10. PMC4848008, F3
Automatic matches of the figure's words to Homo sapiens gene names (unchecked): CD44, NANOG, STAT3, SOX2, CCND1, PDCD4

Caption: The HA/CD44 signaling pathway leading to the malignant phenotype of cancer cells. HA binds to the CD44 receptor and promotes its association with NANOG and STAT3. NANOG binds to STAT3 and associates with the miR-21 promoter, resulting in miR-21 transcription, protein production and downregulation of PDCD4. Additionally, NANOG associated with CD44 translocates to the nucleus and, together with other transcriptional factors, activates genes related to self-renewal and the TIC phenotype. STAT3 associated with CD44, together with CyclinD1 and Survivin, activates genes associated with the survival of tumor cells.
